Relations of Homo sapiens TEDDM1 in Comparative Toxicogenomics Database, through Pathway Commons

TEDDM1 is affected by atrazine [PMID 22378314]; benzo[a]pyrene [PMID 27901495]; butanal [PMID 26079696].